Polyunsaturated fatty acid beta-oxidation (reductase, enoyl-CoA isomerase steps) (mitochondria) (Dmel)
GO-CAM causal activity model. Organism: Drosophila melanogaster.
CG4592 is a paralog of CG4598 and CG4594. As the substrate binding sites and a site important for catalysis are not conserved, CG4592 is not included in the model.

Activities:
1. long-chain fatty acyl-CoA dehydrogenase activity, enabled by Acadvl [GO_REF:0000024]
   occurs in: mitochondrion [GO_REF:0000024]
   output: (2E,4Z)-dienoyl-CoA(4-) (located in mitochondrion) [GO_REF:0000024]
   part of: fatty acid beta-oxidation using acyl-CoA dehydrogenase [GO_REF:0000024]

2. medium-chain fatty acyl-CoA dehydrogenase activity, enabled by Egm [GO_REF:0000024]
   occurs in: mitochondrion [PMID 16434470]
   output: (2E,4Z)-dienoyl-CoA(4-) (located in mitochondrion) [GO_REF:0000024]
   part of: fatty acid beta-oxidation using acyl-CoA dehydrogenase [PMID 16434470]

3. medium-chain fatty acyl-CoA dehydrogenase activity, enabled by Mcad [PMID 29563254]
   occurs in: mitochondrion [PMID 29563254]
   output: (2E,4Z)-dienoyl-CoA(4-) (located in mitochondrion) [PMID 29563254]
   part of: fatty acid beta-oxidation using acyl-CoA dehydrogenase [PMID 29563254]

4. 2,4-dienoyl-CoA reductase (NADPH) activity, enabled by protein [GO_REF:0000024]
   (2E,4Z)-dienoyl-CoA(4-) (located in mitochondrion) => cis-3-enoyl-CoA(4-) (located in mitochondrion) [GO_REF:0000024]
   occurs in: mitochondrion [GO_REF:0000036]
   part of: fatty acid beta-oxidation [GO_REF:0000024]

5. delta(3)-delta(2)-enoyl-CoA isomerase activity, enabled by CG4594 [GO_REF:0000024]
   cis-3-enoyl-CoA(4-) (located in mitochondrion) => 4-saturated trans-2-enoyl-CoA(4-) (located in mitochondrion) [GO_REF:0000024]
   occurs in: mitochondrion [GO_REF:0000024]
   part of: fatty acid beta-oxidation [GO_REF:0000024]

6. delta(3)-delta(2)-enoyl-CoA isomerase activity, enabled by CG4598 [GO_REF:0000024]
   cis-3-enoyl-CoA(4-) (located in mitochondrion) => 4-saturated trans-2-enoyl-CoA(4-) (located in mitochondrion) [GO_REF:0000024]
   occurs in: mitochondrion [PMID 19317464]
   part of: fatty acid beta-oxidation [GO_REF:0000024]

7. enoyl-CoA hydratase activity, enabled by Echs1 [GO_REF:0000024]
   input: 4-saturated trans-2-enoyl-CoA(4-) (located in mitochondrion) [GO_REF:0000024]
   occurs in: mitochondrion [PMID 40056416]
   part of: fatty acid beta-oxidation [GO_REF:0000024]

8. enoyl-CoA hydratase activity, enabled by Mtpalpha [GO_REF:0000024]
   input: 4-saturated trans-2-enoyl-CoA(4-) (located in mitochondrion) [GO_REF:0000024]
   occurs in: mitochondrion [PMID 16212416]
   part of: fatty acid beta-oxidation [PMID 22342726]

Gene products: Acadvl, CG4594, CG4598, Echs1, Egm, Mcad, Mtpalpha